Type: protein
Organism: Homo sapiens

Targets:
1. [this protein] up-regulates the quantity of D-glyceraldehyde 3-phosphate(2-) (small molecule) by chemical modification. PMID 16051738
2. [this protein] down-regulates the quantity of glycerone phosphate(2-) (small molecule) by chemical modification. PMID 16051738

Regulator: TPI1
Identifier: P60174
Protein name: Triosephosphate isomerase